Pathway figure: Implantation of porous metal materials activates a variety of signal pathways and cytokines related to angiogenesis
Paper: Porous metal materials for applications in orthopedic field: A review on mechanisms in bone healing. Yutong Ma, et al. J Orthop Translat. 2024 Nov;49(NA). PMC11993841, F5
Text mining of the figure suggests these Homo sapiens genes: HIF1A, SETD2, ARNT, VEGFA, VEGFB, VEGFC, VEGFD, PGF, FGF1, FGF2, FGF3, FGF4, FGF5, FGF6, FGF7, FGF8, FGF9, FGF10, FGF11, FGF12, FGF13, FGF14, FGF16, FGF17, FGF18, FGF19, FGF20, FGF21, FGF22, FGF23, ZHX2, ARAF, BRAF, RAF1, HSPG2, PLCE1, PLCZ1, PLCB1, PLCB2, PLCB3, PLCB4, PLCD1, PLCD3, PLCD4, PLCG1, PLCG2, FRS2, GRB2, MAPK1, MAPK3, MAPK11, MAPK12, MAPK13, MAPK14, MAPK8, MAPK9, MAPK10, AKT1, AKT2, AKT3

Caption: Implantation of porous metal materials activates a variety of signal pathways and cytokines related to angiogenesis. A Hypoxia occurs under the use of porous metal materials usually causing upregulation of HIF-a, thereby enhancing the expression of related genes. B Porous metal materials induce the angiogenesis of HUVECs via FGF signaling pathway. It acts on FGFR by promoting the expression of FGF to promote the activation of intracellular related cellular pathways, including RAS-MAPK and PI3K-AKT pathways [143]. C The first step of angiogenesis is the degradation of basement, while the release of related cytokines contributes to the proliferation of endothelial. Finally, these factors contribute to the angiogenesis
